CPSF6: innate immunity interactions
Curated in InnateDB. Organism: Homo sapiens.

- SUZ12 physically associates with CPSF6 (physical association). anti bait coimmunoprecipitation, epithelial cell, prostate gland, PMID 24457600